MAP kinase cascade

Organism: Homo sapiens
Source: HumanCyc (Pathway Commons 12) PWY66-14

The MAP kinase cascade describes a sequence of phosphorylation events involving serine/threonine-specific protein kinases. Used by various signal transduction pathways, this cascade constitutes a common 'module' in the transmission of an extracellular signal into the nucleus. This pathway and the above comment was imported from Reactome.

Steps (the source gives no order; links and order are inferred where one step's product is used by another):

Step 1. MEK + 2 ATP → 2 ADP + phospho-MEK
Inputs: 2 ATP + MEK (MAP-kinase-MEK) {2 x not phosphorylated residue}
Outputs: phospho-MEK (MAP-kinase-MEK) {2 x phosphorylated residue} + 2 ADP
Location: cytosol
Enzyme or catalyst: activated Raf1 complex
Where:
  activated Raf1 complex = complex of RAS, Raf-1 (HS05600-MONOMER) {phosphorylated residue at 259, phosphorylated residue at 621, phosphorylated residue at 340, phosphorylated residue at 341}, 14-3-3 (YWHAB)
Next: step 2

Step 2. 2 ATP + ERK → phospho-ERK + 2 ADP
Inputs: 2 ATP + ERK {2 x not phosphorylated residue}
Outputs: 2 ADP + phospho-ERK {2 x phosphorylated residue}
Location: cytosol
Enzyme or catalyst: phospho-MEK (MAP-kinase-MEK) {2 x phosphorylated residue}
Next: step 3

Step 3. 2 phospho-ERK → phospho-ERK dimer (complex assembly)
Inputs: 2 phospho-ERK {2 x phosphorylated residue} [cytosol]
Outputs: phospho-ERK dimer
Where:
  phospho-ERK dimer = complex of 2 phospho-ERK {2 x phosphorylated residue}
Next: step 4

Step 4. phospho-ERK dimer[out] → phospho-ERK dimer[in] (transport)
Moves between compartments (not named in the source): phospho-ERK dimer

Participating genes (5): ERK, HS05600-MONOMER, MAP-kinase-MEK, RAS, YWHAB